glucose-1-phosphate thymidylyltransferase
Rhea reaction RHEA:15225

Enzyme classification: EC 2.7.7.24, glucose-1-phosphate thymidylyltransferase
Equation: dTTP + alpha-D-glucose 1-phosphate + H(+) = dTDP-alpha-D-glucose + diphosphate
Left side:
- dTTP [dTTP(4−)]: CHEBI:37568; formula C10H13N2O14P3, charge -4; SMILES Cc1cn([C@H]2C[C@H](O)[C@@H](COP(=O)([O-])OP(=O)([O-])OP(=O)([O-])[O-])O2)c(=O)[nH]c1=O
- alpha-D-glucose 1-phosphate [α-D-glucose 1-phosphate(2−)]: CHEBI:58601; formula C6H11O9P, charge -2; SMILES O=P([O-])([O-])O[C@H]1O[C@H](CO)[C@@H](O)[C@H](O)[C@H]1O
- H(+) [hydron]: CHEBI:15378; formula H, charge 1; SMILES [H+]
Right side:
- dTDP-alpha-D-glucose [dTDP-α-D-glucose(2−)]: CHEBI:57477; formula C16H24N2O16P2, charge -2; SMILES Cc1cn([C@H]2C[C@H](O)[C@@H](COP(=O)([O-])OP(=O)([O-])O[C@H]3O[C@H](CO)[C@@H](O)[C@H](O)[C@H]3O)O2)c(=O)[nH]c1=O
- diphosphate [diphosphate(3−)]: CHEBI:33019; formula HO7P2, charge -3; SMILES O=P([O-])([O-])OP(=O)([O-])O
Reaction SMILES (left to right): CC1=CN([C@H]2C[C@H](O)[C@@H](COP(=O)([O-])OP(=O)([O-])OP(=O)([O-])[O-])O2)C(=O)NC1=O.O=P([O-])([O-])O[C@H]1O[C@H](CO)[C@@H](O)[C@H](O)[C@H]1O.[H+]>>CC1=CN([C@H]2C[C@H](O)[C@@H](COP(=O)([O-])OP(=O)([O-])O[C@H]3O[C@H](CO)[C@@H](O)[C@H](O)[C@H]3O)O2)C(=O)NC1=O.O=P([O-])([O-])OP(=O)([O-])O
Status: approved, chemically balanced.
Gene Ontology function: GO:0008879 glucose-1-phosphate thymidylyltransferase activity
Cross-references: EcoCyc DTDPGLUCOSEPP-RXN; MetaCyc DTDPGLUCOSEPP-RXN; KEGG R02328

Enzymes curated in Swiss-Prot (26 proteins, 23 organisms):
- Bacillus subtilis (strain 168): rmlA, Glucose-1-phosphate thymidylyltransferase (P39629; experimental; PMID:22960854)
- Escherichia coli: rmlA, Glucose-1-phosphate thymidylyltransferase (P55253; experimental; PMID:7559340)
- Escherichia coli (strain K12): rfbA, Glucose-1-phosphate thymidylyltransferase 1 (P37744; experimental; PMID:11697907); rffH, Glucose-1-phosphate thymidylyltransferase 2 (P61887; experimental; PMID:7559340)
- Mycobacterium tuberculosis (strain ATCC 25618 / H37Rv): rmlA, Glucose-1-phosphate thymidylyltransferase (P9WH13; experimental; PMID:29076563, PMID:33868202, PMID:9084178)
- Mycolicibacterium smegmatis (strain ATCC 700084 / mc(2)155) (Mycobacterium smegmatis): rmlA, Glucose-1-phosphate thymidylyltransferase (A0QPF9; experimental; PMID:9084178)
- Salmonella typhimurium (strain LT2 / SGSC1412 / ATCC 700720): rmlA, Glucose-1-phosphate thymidylyltransferase (P26393; experimental; PMID:8382158)
- Streptomyces ravidus: ravD, Glucose-1-phosphate thymidylyltransferase (D1H0J0; physiological direction left-to-right; experimental; PMID:21264378)
- Sulfurisphaera tokodaii (strain DSM 16993 / JCM 10545 / NBRC 100140 / 7) (Sulfolobus tokodaii): STK_04520, Bifunctional sugar-1-phosphate nucleotidylyltransferase/acetyltransferase (Q975F9; experimental; PMID:15598657)
- Actinoplanes sp. (strain ATCC 31044 / CBS 674.73 / SE50/110): acbA, Glucose-1-phosphate thymidylyltransferase (Q9ZAE7; by similarity)
- Mycobacterium tuberculosis (strain CDC 1551 / Oshkosh): rmlA, Glucose-1-phosphate thymidylyltransferase (P9WH12; by similarity)
- Neisseria gonorrhoeae: rmlA, Glucose-1-phosphate thymidylyltransferase (P37762; by similarity)
- Neisseria meningitidis serogroup A / serotype 4A (strain DSM 15465 / Z2491): rmlA1, Glucose-1-phosphate thymidylyltransferase (P57040; by similarity)
- Neisseria meningitidis serogroup B (strain ATCC BAA-335 / MC58): rmlA1, Glucose-1-phosphate thymidylyltransferase (P55255; by similarity)
- Salmonella anatum: rmlA, Glucose-1-phosphate thymidylyltransferase (P55254; by similarity)
- Shigella flexneri: rfbA, Glucose-1-phosphate thymidylyltransferase 1 (P37779; by similarity); rffH, Glucose-1-phosphate thymidylyltransferase 2 (P61888; by similarity)
- Sinorhizobium fredii (strain NBRC 101917 / NGR234): rmlA, Probable glucose-1-phosphate thymidylyltransferase (P55464; by similarity)
- Streptococcus mutans serotype c (strain ATCC 700610 / UA159): rmlA, Glucose-1-phosphate thymidylyltransferase (P95778; by similarity)
- Streptomyces antibioticus: oleS, Glucose-1-phosphate thymidylyltransferase (Q9RR29; by similarity)
- Streptomyces griseus: strD, Glucose-1-phosphate thymidylyltransferase (P08075; by similarity); strO, Glucose-1-phosphate thymidylyltransferase (P29785)
- Streptomyces niveus (Streptomyces spheroides): novV, Glucose-1-phosphate thymidylyltransferase (Q9L9E6; by similarity)
- Xanthomonas campestris pv. campestris (strain ATCC 33913 / DSM 3586 / NCPPB 528 / LMG 568 / P 25): rmlA, Glucose-1-phosphate thymidylyltransferase (P0C7J4; by similarity)
- Xanthomonas campestris pv. campestris (strain B100): rmlA, Glucose-1-phosphate thymidylyltransferase (B0RVK9; by similarity)
- Yersinia enterocolitica: rmlA, Glucose-1-phosphate thymidylyltransferase (P55257; by similarity)

Literature: PMID:7559340, PMID:11697907, PMID:13733719, PMID:22960854, PMID:15598657, PMID:13753209
